Pathway: L-isoleucine biosynthesis
Organism: Paraburkholderia phytofirmans (strain DSM 17436 / LMG 22146 / PsJN) (Burkholderia phytofirmans)

Class: Amino-acid biosynthesis

Sub-pathway: L-isoleucine from 2-oxobutanoate
Step 2 of 4: Ketol-acid reductoisomerase (NADP(+)), gene ilvC (Bphyt_1330), UniProt B2T2D1, EC 1.1.1.86
  (2R)-2,3-dihydroxy-3-methylbutanoate + NADP(+) = (2S)-2-acetolactate + NADPH + H(+) [RHEA:22068]
  (2R,3R)-2,3-dihydroxy-3-methylpentanoate + NADP(+) = (S)-2-ethyl-2-hydroxy-3-oxobutanoate + NADPH + H(+) [RHEA:13493]
  Cofactors: Mg(2+)
  Function: Involved in the biosynthesis of branched-chain amino acids (BCAA). Catalyzes an alkyl-migration followed by a ketol-acid reduction of (S)-2-acetolactate (S2AL) to yield (R)-2,3-dihydroxy-isovalerate. In the isomerase reaction, S2AL is rearranged via a Mg-dependent methyl migration to produce 3-hydroxy-3-methyl-2-ketobutyrate (HMKB). In the reductase reaction, this 2-ketoacid undergoes a metal-dependent reduction by NADPH to yield (R)-2,3-dihydroxy-isovalerate.
  Evidence for the pathway: by sequence model
